# References for The Bacteriocin Bm173 (Bm173) Family (TC 1.C.140)

Qiao, Z., H. Sun, Q. Zhou, L. Yi, X. Wang, Y. Shan, Y. Yi, B. Liu, Y. Zhou, and X. Lü. (2020). Characterization and antibacterial action mode of bacteriocin BMP32r and its application as antimicrobial agent for the therapy of multidrug-resistant bacterial infection. Int J Biol Macromol 164: 845-854.